Reaction: L-2,3-diaminopropionyl-citryl-diaminoethane + 2-oxoglutarate + ATP + H2O = Staphyloferrin B + diphosphate + AMP
Not balanced or not checked.
Compounds:
- L-2,3-diaminopropionyl-citryl-diaminoethane (MNXM1093271; biggM:ldpcde)
- 2-oxoglutarate (MNXM1368744; chebi:16810), C5H4O5, charge -2, SMILES O=C([O-])CCC(=O)C(=O)[O-]
- ATP (MNXM3; chebi:30616), C10H12N5O13P3, charge -4, SMILES NC1=NC=NC2=C1N=CN2[C@@H]1O[C@H](COP(=O)([O-])OP(=O)([O-])OP(=O)([O-])[O-])[C@@H](O)[C@H]1O
- H2O (WATER; mnx:WATER), H2O, charge 0, SMILES [H]O[H]
- Staphyloferrin B (MNXM1094149; biggM:stfrnB)
- diphosphate (MNXM11; chebi:33019), HO7P2, charge -3, SMILES [H]OP(=O)([O-])OP(=O)([O-])[O-]
- AMP (MNXM728294; chebi:456215), C10H12N5O7P, charge -2, SMILES NC1=NC=NC2=C1N=CN2[C@@H]1O[C@H](COP(=O)([O-])[O-])[C@@H](O)[C@H]1O

The same reaction in each source database:
- BiGG: AMP C10H12N5O7P + H+ + Diphosphate + Staphyloferrin B = 2-Oxoglutarate + ATP C10H12N5O13P3 + H2O H2O + L-2,3-diaminopropionyl-citryl-diaminoethane

Names: Staphyloferrin B Synthase

Source identifiers: BiGG STFRNS
MetaNetX MNXR162789
